Category: Jak-STAT signaling pathway; VEGF signaling pathway
Organism: Homo sapiens
Source: CPAD, pathway category

Members (3):
- CD24, IL6, KCNH1